MNXR136967: transport of caffeate [periplasm-cytosol](secondary symport)

Reaction: PMF (MNXM01) [side 1] + (E)-caffeate (MNXM1370997) [side 1] = PMF (MNXM01) [side 2] + (E)-caffeate (MNXM1370997) [side 2]
Mass and charge balanced. Transport between compartments.
Compounds:
- PMF (MNXM01; mnx:PMF), H, charge 1, SMILES [H+]
- (E)-caffeate (MNXM1370997; chebi:57770), C9H7O4, charge -1, SMILES O=C([O-])/C=C/C1=CC(O)=C(O)C=C1

The same reaction in each source database:
- ModelSEED rxn12397 (transport of caffeate [periplasm-cytosol](secondary symport); TRANS-RXN-CAFFEATE-PERIP; transport of caffeate (secondary symport)): H+ [outside] + Caffeate [outside] = H+ [inside] + Caffeate [inside]
